nucleoporin-like protein 2
KEGG ortholog K14321
Symbol: NUPL2, NUP42, CG1

Pathways:
  Nucleocytoplasmic transport (map03013)

Functional classification:
  KEGG Orthology (KO) > Brite Hierarchies > Protein families: genetic information processing > Messenger RNA biogenesis
  Messenger RNA biogenesis > Eukaryotic type > mRNA surveillance and transport factors > Transport factors > Nuclear pore complex

Genes in model organisms:
  Homo sapiens (human): NUP42
  Mus musculus (house mouse): Nup42
  Drosophila melanogaster (fruit fly): CG18787, CG18789
  Arabidopsis thaliana (thale cress): AT1G75340
  Rattus norvegicus (rat): Nup42
  Danio rerio (zebrafish): nup42
  Schizosaccharomyces pombe (fission yeast): amo1
  Oryza sativa japonica (Japanese rice): LIC

Cross-references:
  TC: 1.I.1.1

References:
  Kendirgi F et al. Interaction between the shuttling mRNA export factor Gle1 and the nucleoporin hCG1: a conserved mechanism in the export of Hsp70 mRNA. Mol Biol Cell 16:4304-15 (2005) doi:10.1091/mbc.E04-11-0998
